THF regulon
Streptococcus suis 05ZYH33, RegPrecise 3

Biological process: Folate metabolism
Effector: Tetrahydrofolate
Regulator family: RF01831
Regulog: THF - Streptococcaceae
Regulator type: RNA regulatory element
Size: 2 genes in 1 operons
Method: comparative genomics reconstruction; positions are relative to the first gene's start codon

Regulated operons:
Operon folT-folC
  Element: GAGTAGATGGTTTGC... at 7 (score 49.3)
  folT (SSU05_0136): Substrate-specific component FolT of folate ECF transporter
  folC (SSU05_0137): Dihydrofolate synthase (EC 6.3.2.12) / Folylpolyglutamate synthase (EC 6.3.2.17)
